thiomorpholine-carboxylate dehydrogenase
EC 1.5.1.25
Class: Oxidoreductases > Acting on the CH-NH group of donors > With NAD+ or NADP+ as acceptor
Systematic name: thiomorpholine-3-carboxylate:NAD(P)+ 5,6-oxidoreductase
Also called: ketimine reductase; ketimine-reducing enzyme

## Reaction
* thiomorpholine 3-carboxylate + NAD(P)+ = 3,4-dehydro-thiomorpholine-3-carboxylate + NAD(P)H + H+

## Reactions in KEGG
* Thiomorpholine 3-carboxylate + NAD+ <=> 3,4-Dehydrothiomorpholine-3-carboxylate + NADH + H+ (R04339)
* Thiomorpholine 3-carboxylate + NADP+ <=> 3,4-Dehydrothiomorpholine-3-carboxylate + NADPH + H+ (R04340)

## Substrates
* thiomorpholine 3-carboxylate; NAD+; NADP+

## Products
* 3,4-dehydro-thiomorpholine-3-carboxylate; NADH; NADPH; H+

## Comment
* The product is the cyclic imine of the 2-oxoacid corresponding to S-(2-aminoethyl)cysteine. In the reverse direction, a number of other cyclic unsaturated compounds can act as substrates, but more slowly.

## Orthologs
* thiomorpholine-carboxylate dehydrogenase (CRYM, K18258): human CRYM

## History
* EC 1.5.1.25 created 1990

## References
* Nardini M et al. Purification and characterization of a ketimine-reducing enzyme. Eur J Biochem 173:689-94 (1988) PMID:3371353
